Organism: Homo sapiens

Regulation collected from pathway and interaction resources:
- FCGRT (IgG receptor FcRn large subunit p51) acts on [this gene product] [Cellinker; PMID 32589946]
- IGFL1 (Insulin growth factor-like family member 1) acts on [this gene product] [CellPhoneDB, CellTalkDB, Fantom5, IntAct, Ramilowski2015, connectomeDB2020, iTALK, talklr; PMID 21454693]
- IGFL2 (Insulin growth factor-like family member 2) acts on [this gene product] [CellPhoneDB, CellTalkDB, Fantom5, Ramilowski2015, connectomeDB2020, iTALK, talklr; PMID 21454693]
- IGFL3 (Insulin growth factor-like family member 3) acts on [this gene product] [CellChatDB, CellPhoneDB, CellTalkDB, Cellinker, Fantom5, Ramilowski2015, connectomeDB2020, iTALK, talklr; PMID 21454693]
- STAT1 (Signal transducer and activator of transcription 1-alpha/beta) induces transcription of [this gene product] [DoRothEA-A, ORegAnno, PAZAR, DoRothEA confidence A; PMID 19122651, 22951020]

Intercellular roles and location: adhesion, cell adhesion, cell surface, intracellular, plasma membrane, plasma membrane transmembrane, receptor, transmembrane, transmembrane predicted

Target: IGFLR1
Identifier: Q9H665
Protein name: IGF-like family receptor 1